# 1-aminocyclopropane-1-carboxylate synthase 1/2/6
KEGG ortholog K20772
Symbol: ACS1_2_6
EC: 4.4.1.14

## Reactions catalysed
  S-Adenosyl-L-methionine <=> 1-Aminocyclopropane-1-carboxylate + 5'-Methylthioadenosine (R00179)

## Pathways
  Cysteine and methionine metabolism (map00270)
  Metabolic pathways (map01100)
  Biosynthesis of secondary metabolites (map01110)
  MAPK signaling pathway - plant (map04016)

## Modules
  Ethylene biosynthesis, methionine => ethylene (M00368)

## Functional classification
  KEGG Orthology (KO) > Brite Hierarchies > Protein families: metabolism > Amino acid related enzymes
  Enzymes > 4. Lyases > 4.4  Carbon-sulfur lyases > 4.4.1  Carbon-sulfur lyases (only sub-subclass identified to date) > 4.4.1.14  1-aminocyclopropane-1-carboxylate synthase
  Amino acid related enzymes > Aminotransferase (transaminase) > Class I

## Genes in model organisms
  Arabidopsis thaliana (thale cress): ACS2, ACS1, ACS6
  Oryza sativa japonica (Japanese rice): ACC2

## Cross-references
  GO: 0016847

## References
  Liang X et al. The 1-aminocyclopropane-1-carboxylate synthase gene family of Arabidopsis thaliana. Proc Natl Acad Sci U S A 89:11046-50 (1992) PMID:1438312
  Arteca JM and Arteca RN. A multi-responsive gene encoding 1-aminocyclopropane-1-carboxylate synthase (ACS6) in mature Arabidopsis leaves. Plant Mol Biol 39:209-19 (1999) doi:10.1023/A:1006177902093
